Choline (part 5 of 28)
Mus musculus, Comparative Toxicogenomics Database, MeSH D002794

- [Methionine deficiency co-treated with Choline deficiency co-treated with Folic Acid deficiency] results in increased methylation of CDC20 gene (PMID 20938992)
- [Methionine deficiency co-treated with Choline deficiency co-treated with Folic Acid deficiency] results in increased expression of CDC25B mRNA (PMID 20938992)
- [Methionine deficiency co-treated with Choline deficiency co-treated with Folic Acid deficiency] results in increased expression of CDC25C mRNA (PMID 20938992)
- [Methionine deficiency co-treated with Choline deficiency co-treated with Folic Acid deficiency] results in decreased methylation of CDC34 gene (PMID 20938992)
- [Methionine deficiency co-treated with Choline deficiency co-treated with Folic Acid deficiency] results in increased expression of CDC42SE1 mRNA (PMID 20938992)
- [Methionine deficiency co-treated with Choline deficiency co-treated with Folic Acid deficiency] results in decreased methylation of CDC6 gene (PMID 20938992)
- [Methionine deficiency co-treated with Choline deficiency co-treated with Folic Acid deficiency] results in increased expression of CDCA2 mRNA (PMID 20938992)
- [Methionine deficiency co-treated with Choline deficiency co-treated with Folic Acid deficiency] results in increased expression of CDCA5 mRNA (PMID 20938992)
- [Methionine deficiency co-treated with Choline deficiency co-treated with Folic Acid deficiency] results in increased expression of CDCA8 mRNA (PMID 20938992)
- [Methionine deficiency co-treated with Choline deficiency co-treated with Folic Acid deficiency] results in increased expression of CDH1 protein (PMID 20548288)
- [[Methionine deficiency co-treated with Choline deficiency co-treated with Folic Acid deficiency] results in increased expression of MIR155 mRNA] which results in increased expression of CDH1 protein (PMID 20548288)
- [Methionine deficiency co-treated with Choline deficiency co-treated with Folic Acid deficiency] results in increased methylation of CDH22 gene (PMID 20938992)
- [Methionine deficiency co-treated with Choline deficiency co-treated with Folic Acid deficiency] results in increased methylation of CDH4 gene (PMID 20938992)
- [Methionine deficiency co-treated with Choline deficiency co-treated with Folic Acid deficiency] results in increased methylation of CDH7 gene (PMID 20938992)
- [Methionine deficiency co-treated with Choline deficiency co-treated with Folic Acid deficiency] results in increased methylation of CDH8 gene (PMID 20938992)
- [Methionine co-treated with Choline co-treated with Folic Acid co-treated with Betaine co-treated with Vitamin B 12 co-treated with Zinc co-treated with Phenobarbital] results in increased expression of CDK1 mRNA (PMID 33549593)
- [Methionine deficiency co-treated with Choline deficiency co-treated with Folic Acid deficiency] results in increased expression of CDK1 mRNA (PMID 20938992)
- [Methionine deficiency co-treated with Choline deficiency co-treated with Folic Acid deficiency] results in increased expression of CDK14 mRNA (PMID 20938992)
- [Methionine deficiency co-treated with Choline deficiency co-treated with Folic Acid deficiency] results in decreased methylation of CDK2 gene (PMID 20938992)
- [Methionine deficiency co-treated with Choline deficiency co-treated with Folic Acid deficiency] results in decreased methylation of CDK20 gene (PMID 20938992)
- [Methionine deficiency co-treated with Choline deficiency co-treated with Folic Acid deficiency] results in increased methylation of CDK6 gene (PMID 20938992)
- [Methionine deficiency co-treated with Choline deficiency co-treated with Folic Acid deficiency] results in increased methylation of CDKAL1 gene (PMID 20938992)
- [Methionine deficiency co-treated with Choline deficiency co-treated with Folic Acid deficiency] results in decreased methylation of CDKL2 gene (PMID 20938992)
- [Methionine deficiency co-treated with Choline deficiency co-treated with Folic Acid deficiency] results in increased expression of CDKL3 mRNA (PMID 20938992)
- [Choline deficiency co-treated with Folic Acid deficiency co-treated with Methionine deficiency] results in increased expression of CDKN1A mRNA (PMID 29127188)
- [Dietary Fats co-treated with Choline deficiency] results in increased expression of CDKN1A mRNA (PMID 29246445)
- [Methionine deficiency co-treated with Choline deficiency co-treated with Folic Acid deficiency] results in increased expression of CDKN1A mRNA (PMID 20938992)
- PANX1 gene mutant form inhibits the reaction [[Dietary Fats co-treated with Choline deficiency] results in increased expression of CDKN1A mRNA] (PMID 29246445)
- [Methionine deficiency co-treated with Choline deficiency co-treated with Folic Acid deficiency] results in decreased methylation of CDKN1B gene (PMID 20938992)
- [Methionine deficiency co-treated with Choline deficiency co-treated with Folic Acid deficiency] results in increased expression of CDKN1C mRNA (PMID 20938992)
- [Methionine deficiency co-treated with Choline deficiency co-treated with Folic Acid deficiency] results in increased expression of CDKN2C mRNA (PMID 20938992)
- [Methionine deficiency co-treated with Choline deficiency co-treated with Folic Acid deficiency] results in increased expression of CDKN3 mRNA (PMID 20938992)
- [Methionine deficiency co-treated with Choline deficiency co-treated with Folic Acid deficiency] results in decreased methylation of CDO1 gene (PMID 20938992)
- [Methionine deficiency co-treated with Choline deficiency co-treated with Folic Acid deficiency] results in increased expression of CDR2 mRNA (PMID 20938992)
- [Methionine deficiency co-treated with Choline deficiency co-treated with Folic Acid deficiency] results in increased methylation of CDR2 gene (PMID 20938992)
- [Methionine deficiency co-treated with Choline deficiency co-treated with Folic Acid deficiency] results in decreased expression of CDS2 mRNA (PMID 20938992)
- [Methionine deficiency co-treated with Choline deficiency co-treated with Folic Acid deficiency] results in increased methylation of CDX2 gene (PMID 20938992)
- [Methionine deficiency co-treated with Choline deficiency co-treated with Folic Acid deficiency] results in decreased methylation of CDYL gene (PMID 20938992)
- [Methionine deficiency co-treated with Choline deficiency co-treated with Folic Acid deficiency] results in decreased methylation of CEBPA gene (PMID 20938992)
- [Methionine deficiency co-treated with Choline deficiency] results in decreased expression of CEBPA mRNA (PMID 25712622)
- Quercetin inhibits the reaction [[Methionine deficiency co-treated with Choline deficiency] results in decreased expression of CEBPA mRNA] (PMID 25712622)
- [Choline deficiency co-treated with Folic Acid deficiency] inhibits the reaction [CEBPB protein binds to MAT1A promoter] (PMID 23439872)
- [Choline deficiency co-treated with Folic Acid deficiency] inhibits the reaction [CEBPB protein binds to MTHFD1 promoter] (PMID 23439872)
- [Choline deficiency co-treated with Folic Acid deficiency] results in decreased expression of CEBPB protein (PMID 23439872)
- [Methionine deficiency co-treated with Choline deficiency co-treated with Folic Acid deficiency] results in decreased expression of CEBPB protein (PMID 20548288)
- [[Methionine deficiency co-treated with Choline deficiency co-treated with Folic Acid deficiency] results in increased expression of MIR155 mRNA] which results in decreased expression of CEBPB protein (PMID 20548288)
- [Methionine deficiency co-treated with Choline deficiency] results in increased expression of CEBPB mRNA (PMID 25712622)
- Quercetin inhibits the reaction [[Methionine deficiency co-treated with Choline deficiency] results in increased expression of CEBPB mRNA] (PMID 25712622)
- [Methionine deficiency co-treated with Choline deficiency co-treated with Folic Acid deficiency] results in decreased expression of CECR2 mRNA (PMID 20938992)
- [Methionine deficiency co-treated with Choline deficiency co-treated with Folic Acid deficiency] results in increased expression of CELA1 mRNA (PMID 20938992)
- [Methionine deficiency co-treated with Choline deficiency co-treated with Folic Acid deficiency] results in increased methylation of CELF4 gene (PMID 20938992)
- [Methionine deficiency co-treated with Choline deficiency co-treated with Folic Acid deficiency] results in decreased methylation of CELF6 gene (PMID 20938992)
- [Methionine deficiency co-treated with Choline deficiency co-treated with Folic Acid deficiency] results in increased methylation of CELSR1 gene (PMID 20938992)
- [Methionine deficiency co-treated with Choline deficiency co-treated with Folic Acid deficiency] results in decreased methylation of CELSR2 gene (PMID 20938992)
- [Methionine deficiency co-treated with Choline deficiency co-treated with Folic Acid deficiency] results in decreased expression of CELSR3 mRNA (PMID 20938992)
- [Methionine deficiency co-treated with Choline deficiency co-treated with Folic Acid deficiency] results in increased methylation of and results in decreased expression of CELSR3 (PMID 20938992)
- [Methionine deficiency co-treated with Choline deficiency co-treated with Folic Acid deficiency] results in increased methylation of CELSR3 gene (PMID 20938992)
- [Methionine deficiency co-treated with Choline deficiency co-treated with Folic Acid deficiency] results in decreased methylation of CEMIP2 gene (PMID 20938992)
- [Methionine deficiency co-treated with Choline deficiency co-treated with Folic Acid deficiency] results in decreased methylation of CENPA gene (PMID 20938992)
- [Methionine deficiency co-treated with Choline deficiency co-treated with Folic Acid deficiency] results in increased expression of CENPE mRNA (PMID 20938992)
- [Methionine deficiency co-treated with Choline deficiency co-treated with Folic Acid deficiency] results in increased expression of CENPF mRNA (PMID 20938992)
- [Methionine deficiency co-treated with Choline deficiency co-treated with Folic Acid deficiency] results in increased expression of CENPH mRNA (PMID 20938992)
- [Methionine deficiency co-treated with Choline deficiency co-treated with Folic Acid deficiency] results in decreased methylation of CENPN gene (PMID 20938992)
- [Methionine deficiency co-treated with Choline deficiency co-treated with Folic Acid deficiency] results in increased expression of CEP112 mRNA (PMID 20938992)
- [Methionine deficiency co-treated with Choline deficiency co-treated with Folic Acid deficiency] results in increased expression of CEP170 mRNA (PMID 20938992)
- [Methionine deficiency co-treated with Choline deficiency co-treated with Folic Acid deficiency] results in increased expression of CEP55 mRNA (PMID 20938992)
- [Methionine deficiency co-treated with Choline deficiency co-treated with Folic Acid deficiency] results in decreased methylation of CEP95 gene (PMID 20938992)
- [Methionine deficiency co-treated with Choline deficiency co-treated with Folic Acid deficiency] results in decreased methylation of CERKL gene (PMID 20938992)
- [Methionine deficiency co-treated with Choline deficiency co-treated with Folic Acid deficiency] results in decreased methylation of CERS5 gene (PMID 20938992)
- [Choline deficiency co-treated with Methionine deficiency] results in increased expression of CES1D mRNA (PMID 25178843)
- Methionine inhibits the reaction [[Choline deficiency co-treated with Methionine deficiency] results in increased expression of CES1D mRNA] (PMID 25178843)
- [Dietary Fats co-treated with Choline deficiency] results in decreased expression of CES2A mRNA (PMID 29246445)
- PANX1 gene mutant form inhibits the reaction [[Dietary Fats co-treated with Choline deficiency] results in decreased expression of CES2A mRNA] (PMID 29246445)
- [Methionine co-treated with Choline co-treated with Folic Acid co-treated with Betaine co-treated with Vitamin B 12 co-treated with Zinc co-treated with Phenobarbital] results in increased expression of CES2C mRNA (PMID 33549593)
- [Methionine deficiency co-treated with Choline deficiency co-treated with Folic Acid deficiency] results in increased methylation of CETN3 gene (PMID 20938992)
- [Methionine deficiency co-treated with Choline deficiency co-treated with Folic Acid deficiency] results in increased expression of CETN4 mRNA (PMID 20938992)
- [Methionine deficiency co-treated with Choline deficiency co-treated with Folic Acid deficiency] results in decreased methylation of CFDP1 gene (PMID 20938992)
- [Methionine deficiency co-treated with Choline deficiency co-treated with Folic Acid deficiency] results in decreased methylation of CFLAR gene (PMID 20938992)
- [Methionine deficiency co-treated with Choline deficiency co-treated with Folic Acid deficiency] results in increased expression of CFTR mRNA (PMID 20938992)
- [Methionine deficiency co-treated with Choline deficiency co-treated with Folic Acid deficiency] results in increased methylation of CGGBP1 gene (PMID 20938992)
- [Methionine deficiency co-treated with Choline deficiency co-treated with Folic Acid deficiency] results in decreased expression of CGNL1 mRNA (PMID 20938992)
- [Methionine deficiency co-treated with Choline deficiency co-treated with Folic Acid deficiency] results in increased expression of CGREF1 mRNA (PMID 20938992)
- [Methionine deficiency co-treated with Choline deficiency co-treated with Folic Acid deficiency] results in decreased methylation of CHAC1 gene (PMID 20938992)
- [Methionine deficiency co-treated with Choline deficiency co-treated with Folic Acid deficiency] results in increased methylation of CHCHD10 gene (PMID 20938992)
- [Methionine deficiency co-treated with Choline deficiency co-treated with Folic Acid deficiency] results in decreased methylation of CHCHD4 gene (PMID 20938992)
- [Methionine deficiency co-treated with Choline deficiency co-treated with Folic Acid deficiency] results in increased methylation of CHCHD7 gene (PMID 20938992)
- [Methionine deficiency co-treated with Choline deficiency co-treated with Folic Acid deficiency] results in increased expression of CHD1L mRNA (PMID 20938992)
- [Methionine deficiency co-treated with Choline deficiency co-treated with Folic Acid deficiency] results in increased expression of CHEK1 mRNA (PMID 20938992)
- [Methionine deficiency co-treated with Choline deficiency co-treated with Folic Acid deficiency] results in decreased methylation of CHEK2 gene (PMID 20938992)
- [Methionine deficiency co-treated with Choline deficiency co-treated with Folic Acid deficiency] results in decreased expression of CHES1 mRNA (PMID 20938992)
- [Methionine deficiency co-treated with Choline deficiency co-treated with Folic Acid deficiency] results in increased expression of CHGB mRNA (PMID 20938992)
- [Methionine deficiency co-treated with Choline deficiency co-treated with Folic Acid deficiency] results in decreased expression of CHIC1 mRNA (PMID 20938992)
- [Methionine deficiency co-treated with Choline deficiency co-treated with Folic Acid deficiency] results in increased expression of CHIL3 mRNA (PMID 20938992)
- [Methionine deficiency co-treated with Choline deficiency co-treated with Folic Acid deficiency] results in increased expression of CHIL4 mRNA (PMID 20938992)
- [Choline deficiency co-treated with Folic Acid deficiency co-treated with Methionine deficiency] results in increased expression of CHKA mRNA (PMID 29127188)
- [Methionine deficiency co-treated with Choline deficiency co-treated with Folic Acid deficiency] results in increased methylation of CHMP2A gene (PMID 20938992)
- [Methionine deficiency co-treated with Choline deficiency co-treated with Folic Acid deficiency] results in increased methylation of CHMP4B gene (PMID 20938992)
- [Methionine deficiency co-treated with Choline deficiency co-treated with Folic Acid deficiency] results in increased expression of CHN2 mRNA (PMID 20938992)
- [Methionine deficiency co-treated with Choline deficiency co-treated with Folic Acid deficiency] results in decreased expression of CHPT1 mRNA (PMID 20938992)
- Choline inhibits the reaction [Sodium Fluoride results in decreased expression of CHRNA4 mRNA] (PMID 36286330)
- Choline binds to and results in increased activity of CHRNA7 protein (PMID 19498423)
- Choline inhibits the reaction [Sodium Fluoride results in decreased expression of CHRNA7 mRNA] (PMID 36286330)
- Choline inhibits the reaction [Sodium Fluoride results in decreased expression of CHRNA7 protein] (PMID 36286330)
- [Methionine deficiency co-treated with Choline deficiency co-treated with Folic Acid deficiency] results in increased expression of CHRNB1 mRNA (PMID 20938992)
- Choline inhibits the reaction [Sodium Fluoride results in decreased expression of CHRNB2 protein] (PMID 36286330)
- [Methionine deficiency co-treated with Choline deficiency co-treated with Folic Acid deficiency] results in increased expression of CHST11 mRNA (PMID 20938992)
- [Methionine deficiency co-treated with Choline deficiency co-treated with Folic Acid deficiency] results in increased methylation of CHST3 gene (PMID 20938992)
- [Methionine deficiency co-treated with Choline deficiency co-treated with Folic Acid deficiency] results in increased methylation of CHST5 gene (PMID 20938992)
- [Methionine deficiency co-treated with Choline deficiency co-treated with Folic Acid deficiency] results in increased expression of CHST8 mRNA (PMID 20938992)
- [Methionine deficiency co-treated with Choline deficiency co-treated with Folic Acid deficiency] results in increased methylation of CHST8 gene (PMID 20938992)
- [Methionine deficiency co-treated with Choline deficiency co-treated with Folic Acid deficiency] results in decreased methylation of CHSY1 gene (PMID 20938992)
- [Methionine deficiency co-treated with Choline deficiency co-treated with Folic Acid deficiency] results in increased methylation of CHSY3 gene (PMID 20938992)
- [Methionine deficiency co-treated with Choline deficiency co-treated with Folic Acid deficiency] results in increased expression of CHTF18 mRNA (PMID 20938992)
- [Methionine deficiency co-treated with Choline deficiency co-treated with Folic Acid deficiency] results in decreased methylation of CHURC1 gene (PMID 20938992)
- [Methionine deficiency co-treated with Choline deficiency co-treated with Folic Acid deficiency] results in increased methylation of CIAPIN1 gene (PMID 20938992)
- [Choline deficiency co-treated with Folic Acid deficiency co-treated with Methionine deficiency] results in increased expression of CIDEA mRNA (PMID 29127188)
- [Dietary Fats co-treated with Choline deficiency] results in increased expression of CIDEC mRNA (PMID 29246445)
- PANX1 gene mutant form inhibits the reaction [[Dietary Fats co-treated with Choline deficiency] results in increased expression of CIDEC mRNA] (PMID 29246445)
- [Methionine deficiency co-treated with Choline deficiency co-treated with Folic Acid deficiency] results in increased methylation of CILP2 gene (PMID 20938992)
- [Methionine deficiency co-treated with Choline deficiency co-treated with Folic Acid deficiency] results in decreased methylation of CISD3 gene (PMID 20938992)
- [Methionine deficiency co-treated with Choline deficiency co-treated with Folic Acid deficiency] results in decreased methylation of CITED1 gene (PMID 20938992)
- [Methionine deficiency co-treated with Choline deficiency co-treated with Folic Acid deficiency] results in increased expression of CITED4 mRNA (PMID 20938992)
- [Methionine deficiency co-treated with Choline deficiency co-treated with Folic Acid deficiency] results in increased expression of CKAP2 mRNA (PMID 20938992)
- [Methionine deficiency co-treated with Choline deficiency co-treated with Folic Acid deficiency] results in increased expression of CKAP2L mRNA (PMID 20938992)
- [Methionine deficiency co-treated with Choline deficiency co-treated with Folic Acid deficiency] results in increased expression of CKB mRNA (PMID 20938992)
- [Methionine deficiency co-treated with Choline deficiency co-treated with Folic Acid deficiency] results in increased expression of CKLF mRNA (PMID 20938992)
- [Methionine deficiency co-treated with Choline deficiency co-treated with Folic Acid deficiency] results in increased expression of CLCA2 mRNA (PMID 20938992)
- [Methionine co-treated with Choline co-treated with Folic Acid co-treated with Betaine co-treated with Vitamin B 12 co-treated with Zinc co-treated with Phenobarbital] results in increased expression of CLCF1 mRNA (PMID 33549593)
- [Methionine deficiency co-treated with Choline deficiency co-treated with Folic Acid deficiency] results in increased expression of CLCF1 mRNA (PMID 20938992)
- [Methionine deficiency co-treated with Choline deficiency co-treated with Folic Acid deficiency] results in increased methylation of CLCF1 gene (PMID 20938992)
- [Methionine deficiency co-treated with Choline deficiency co-treated with Folic Acid deficiency] results in increased expression of CLCN5 mRNA (PMID 20938992)
- [Methionine deficiency co-treated with Choline deficiency co-treated with Folic Acid deficiency] results in decreased methylation of CLDN10 gene (PMID 20938992)
- [Methionine deficiency co-treated with Choline deficiency co-treated with Folic Acid deficiency] results in increased expression of CLDN23 mRNA (PMID 20938992)
- [Methionine deficiency co-treated with Choline deficiency co-treated with Folic Acid deficiency] results in increased expression of CLDN4 mRNA (PMID 20938992)
- [Methionine deficiency co-treated with Choline deficiency co-treated with Dietary Fats] promotes the reaction [cyanoginosin LR results in decreased expression of CLDN5 protein] (PMID 34416350)
- NLRP3 protein affects the reaction [[Methionine deficiency co-treated with Choline deficiency co-treated with Dietary Fats] promotes the reaction [cyanoginosin LR results in decreased expression of CLDN5 protein]] (PMID 34416350)
- [Methionine deficiency co-treated with Choline deficiency co-treated with Folic Acid deficiency] results in increased methylation of CLDN6 gene (PMID 20938992)
- [Methionine deficiency co-treated with Choline deficiency co-treated with Folic Acid deficiency] results in increased expression of CLDN7 mRNA (PMID 20938992)
- [Methionine deficiency co-treated with Choline deficiency co-treated with Folic Acid deficiency] results in increased expression of CLEC4A2 mRNA (PMID 20938992)
- [Methionine deficiency co-treated with Choline deficiency co-treated with Folic Acid deficiency] results in increased expression of CLEC4A3 mRNA (PMID 20938992)
- [Methionine deficiency co-treated with Choline deficiency co-treated with Folic Acid deficiency] results in increased expression of CLEC4B1 mRNA (PMID 20938992)
- [Methionine deficiency co-treated with Choline deficiency co-treated with Folic Acid deficiency] results in increased expression of CLEC4D mRNA (PMID 20938992)
- [Methionine deficiency co-treated with Choline deficiency co-treated with Folic Acid deficiency] results in increased expression of CLEC4N mRNA (PMID 20938992)
- [Methionine deficiency co-treated with Choline deficiency co-treated with Folic Acid deficiency] results in increased expression of CLEC5A mRNA (PMID 20938992)
- [Dietary Fats co-treated with Choline deficiency] results in increased expression of CLEC7A mRNA (PMID 29246445)
- [Methionine deficiency co-treated with Choline deficiency co-treated with Folic Acid deficiency] results in increased expression of CLEC7A mRNA (PMID 20938992)
- PANX1 gene mutant form inhibits the reaction [[Dietary Fats co-treated with Choline deficiency] results in increased expression of CLEC7A mRNA] (PMID 29246445)
- [Methionine deficiency co-treated with Choline deficiency co-treated with Folic Acid deficiency] results in increased methylation of CLIC4 gene (PMID 20938992)
- [Methionine deficiency co-treated with Choline deficiency co-treated with Folic Acid deficiency] results in increased expression of CLIC6 mRNA (PMID 20938992)
- [Methionine deficiency co-treated with Choline deficiency co-treated with Folic Acid deficiency] results in decreased methylation of CLINT1 gene (PMID 20938992)
- [Methionine deficiency co-treated with Choline deficiency co-treated with Folic Acid deficiency] results in decreased methylation of CLIP1 gene (PMID 20938992)
- [Methionine deficiency co-treated with Choline deficiency co-treated with Folic Acid deficiency] results in decreased methylation of CLK4 gene (PMID 20938992)
- [Methionine deficiency co-treated with Choline deficiency co-treated with Folic Acid deficiency] results in increased expression of CLN6 mRNA (PMID 20938992)
- [Methionine deficiency co-treated with Choline deficiency co-treated with Folic Acid deficiency] results in decreased methylation of CLNS1A gene (PMID 20938992)
- [Methionine deficiency co-treated with Choline deficiency co-treated with Folic Acid deficiency] results in increased expression of CLSTN1 mRNA (PMID 20938992)
- [Methionine deficiency co-treated with Choline deficiency co-treated with Folic Acid deficiency] results in decreased expression of CLTB mRNA (PMID 20938992)
- [Methionine deficiency co-treated with Choline deficiency co-treated with Folic Acid deficiency] results in decreased methylation of CLTC gene (PMID 20938992)
- [Methionine deficiency co-treated with Choline deficiency co-treated with Folic Acid deficiency] results in increased methylation of CLYBL gene (PMID 20938992)
- [Methionine deficiency co-treated with Choline deficiency co-treated with Folic Acid deficiency] results in decreased methylation of CMPK2 gene (PMID 20938992)
- [Methionine deficiency co-treated with Choline deficiency co-treated with Folic Acid deficiency] results in increased expression of CMTM2A mRNA (PMID 20938992)
- [Methionine deficiency co-treated with Choline deficiency co-treated with Folic Acid deficiency] results in increased methylation of CMTM6 gene (PMID 20938992)
- [Methionine deficiency co-treated with Choline deficiency co-treated with Folic Acid deficiency] results in increased expression of CMTM7 mRNA (PMID 20938992)
- [Methionine deficiency co-treated with Choline deficiency co-treated with Folic Acid deficiency] results in increased methylation of CNNM2 gene (PMID 20938992)
- [Methionine deficiency co-treated with Choline deficiency co-treated with Folic Acid deficiency] results in decreased methylation of CNNM3 gene (PMID 20938992)
- [Methionine deficiency co-treated with Choline deficiency co-treated with Folic Acid deficiency] results in increased methylation of CNOT7 gene (PMID 20938992)
- [Methionine deficiency co-treated with Choline deficiency co-treated with Folic Acid deficiency] results in increased methylation of and results in decreased expression of CNOT8 (PMID 20938992)
- [Methionine deficiency co-treated with Choline deficiency co-treated with Folic Acid deficiency] results in increased methylation of CNOT8 gene (PMID 20938992)
- [Methionine deficiency co-treated with Choline deficiency co-treated with Folic Acid deficiency] results in increased methylation of CNR1 gene (PMID 20938992)
- [Methionine deficiency co-treated with Choline deficiency co-treated with Folic Acid deficiency] results in decreased methylation of CNTLN gene (PMID 20938992)
- [Methionine deficiency co-treated with Choline deficiency co-treated with Folic Acid deficiency] results in decreased methylation of COG1 gene (PMID 20938992)
- [Methionine deficiency co-treated with Choline deficiency co-treated with Folic Acid deficiency] results in increased expression of COL16A1 mRNA (PMID 20548288, 20938992)
- 5-(3-methoxy-5-(4-methoxystyryl)phenoxy)-2,2-dimethylpentanoic acid analog inhibits the reaction [[Methionine deficiency co-treated with Choline deficiency] results in increased expression of COL1A1 mRNA] (PMID 30745416)
- alisol A 24-acetate inhibits the reaction [[Methionine deficiency co-treated with Choline deficiency] results in increased expression of COL1A1 mRNA] (PMID 27773935)
- Bezafibrate inhibits the reaction [[Choline deficiency co-treated with Methionine deficiency] results in increased expression of COL1A1 mRNA] (PMID 18513333)
- caryophyllene inhibits the reaction [[Methionine deficiency co-treated with Choline deficiency] results in increased expression of COL1A1 mRNA] (PMID 29097836)
- Chenodeoxycholic Acid inhibits the reaction [[Methionine deficiency co-treated with Choline deficiency] results in increased expression of COL1A1 mRNA] (PMID 27773935)
- [Choline deficiency co-treated with Folic Acid deficiency] results in increased expression of COL1A1 mRNA (PMID 23439872)
- [Choline deficiency co-treated with Methionine deficiency] results in increased expression of COL1A1 mRNA (PMID 18513333)
- CYBB protein affects the reaction [[Methionine deficiency co-treated with Choline deficiency] results in increased expression of COL1A1 mRNA] (PMID 39500482)
- CYBB protein affects the reaction [[Methionine deficiency co-treated with Choline deficiency] results in increased expression of COL1A1 protein] (PMID 39500482)
- Fenofibrate inhibits the reaction [[Methionine deficiency co-treated with Choline deficiency] results in increased expression of COL1A1 mRNA] (PMID 19593819)
